Organism: Escherichia coli K-12 MG1655
EC: 1.7.1.15
Location: Cytoplasm
General function: Involved in nitrite reductase [NAD(P)H] activity
Specific function: Required for activity of the reductase

Reactions
Ammonia + NAD + 3 NADP + 2 Water <=> Nitrite + NADH + 3 NADPH + 5 Hydrogen ion
5 Hydrogen ion + 3 NADH + Nitrite => 2 Water + 3 NAD + Ammonium

Metabolites
Ammonia; Ammonium; Hydrogen ion; NAD; NADH; NADP; NADPH; Nitrite; Water

Gene Ontology
Function: 2 iron, 2 sulfur cluster binding; binding; catalytic activity; iron-sulfur cluster binding; metal cluster binding; nitrite reductase [NAD(P)H] activity; oxidoreductase activity; oxidoreductase activity, acting on other nitrogenous compounds as donors; oxidoreductase activity, acting on other nitrogenous compounds as donors, with NAD or NADP as acceptor
Process: metabolic process; nitrate assimilation; nitrate metabolic process; nitrogen compound metabolic process; oxidation reduction

References
PMID 2543955, PMID 9278503, PMID 1435259, PMID 16738553, PMID 2200672

Protein: Nitrite reductase [NAD(P)H] small subunit (nirD, b3366, UniProt P0A9I8)